UDP-N-acetyl-D-glucosamine biosynthesis II

Source: MetaCyc pathway diagram

Processes:
1. F6P + gln => D-glucosamine 6-phosphate + glu
   catalysed by: glucosamine-6-phosphate synthase (inhibited by UDP-N-acetyl-α-D-glucosamine); glucosamine-fructose-6-phosphate aminotransferase (inhibited by UDP-N-acetyl-α-D-glucosamine); GlmS (inhibited by N-iodoacetylglucosamine 6-phosphate, 2-deoxy-2-amino glucitol-6-phosphate, N3-(4-methoxyfumaroyl)-L-2,3-diaminopropanoate, PLP, glutarate semialdehyde, L-glutamate-5-semialdehyde, N-3-fumaroyl-L-2,3-diaminopropanoate, 6-diazo-5-oxonorleucine, iodoacetamide, glu, diethylpyrocarbonate); D-glucosamine-6-phosphate synthase (PtmF, PtmA); glutamine:fructose-6-phosphate amidotransferase I (inhibited by GMP, UMP, dTMP, AMP, CMP, D-glucosamine 6-phosphate, UDP-N-acetyl-α-D-glucosamine, UDP-N-acetyl-D-galactosamine, N-acetyl-D-glucosamine 6-phosphate); glutamine:fructose-6-phosphate amidotransferase (inhibited by 5,5'-dithio-bis-2-nitrobenzoate, UDP-N-acetyl-α-D-glucosamine, 4,4'-dithiodipyridine, 6-diazo-5-oxonorleucine); glucosamine:fructose-6-phosphate aminotransferase
2. acetyl-CoA + D-glucosamine 6-phosphate => N-acetyl-D-glucosamine 6-phosphate + coenzyme A + H+
   catalysed by: glucosamine 6-phosphate N-acetylase; EMeg32 [late endosome membrane]; glucosamine-6-phosphate N-acetyltransferase 1; glucosamine-6-phosphate acetyltransferase; glucosamine-6-phosphate N-acetyltransferase
3. N-acetyl-D-glucosamine 6-phosphate <=> N-acetyl-α-D-glucosamine 1-phosphate
   catalysed by: N-acetylglucosamine-phosphate mutase; phosphoacetylglucosamine mutase (needs or is activated by N-acetyl-D-glucosamine 1,6-bisphosphate, Mg2+); phosphoacetylglucosamine mutase; phosphoacetylglucosamine mutase (needs or is activated by α-glucose 1,6-bisphosphate)
4. UTP + N-acetyl-α-D-glucosamine 1-phosphate + H+ => UDP-N-acetyl-α-D-glucosamine + diphosphate
   catalysed by: AT2G35020.1; UDP-N-acetylglucosamine pyrophosphorylase (needs or is activated by Mn2+, Fe2+, Zn2+, Cu2+, Mg2+, Ni2+, Co2+); UDP-N-acetylglucosamine pyrophosphorylase; GlmU

Identifier: UDPNACETYLGALSYN-PWY
